Eif3c (MGI:MGI:1926966)
Organism: Mus musculus
Type: Gene Ontology causal activity model

Annotated activities:
- Eif3c has ribosome binding [GO_REF:0000008]
Other statements:
- Eif3c (part of eukaryotic translation initiation factor 3 complex, eIF3m) [PMID 24003236]